Minor subsets expressing both receptor complexes
Organism: Homo sapiens
Source: UniProt tissue, tissue

Members (3):
1. KLRC1, KLRC2, KLRD1